Pathway figure: Cores of the HIF pathway and the Hippo pathway
Paper: Yes-associated protein (YAP) and transcriptional coactivator with a PDZ-binding motif (TAZ): a nexus between hypoxia and cancer. Chenxi Zhao, et al. Acta Pharm Sin B. 2020 Jun;10(6):947-960. PMC7332664, F1
Possible Homo sapiens genes, matched automatically to the figure's text: VHL, MST1, SAV1, LATS1, LATS2

Caption: The cores of the HIF pathway and the Hippo pathway. (A) The oxidation states regulate the hydroxylation rate of HIFA, which dictates the fate of HIFA: degradation or transcriptional activation. The HIFA indicates HIF1A and/or HIF2A. (B) Hypoxia counteracts the inhibitory effects of Hippo core kinases on YAP/TAZ, which accelerates nuclear translocation and promotes the transcriptional activation of YAP/TAZ. YAP/TAZ indicates YAP and/or TAZ.
